OCIAD1 (Homo sapiens): relations recorded in Comparative Toxicogenomics Database
Gene-to-gene relations here were derived automatically, often by joining two papers through a shared chemical. They need not mean that one gene acts on the other.

OCIAD1 has its expression controlled by FGF2 [PMID 37664457].
OCIAD1 has its state changed by OGA.
OCIAD1 is affected by 2,3,7,8-tetrachlorodibenzodioxine [PMID 17942748, 19684285, 33387578]; Bisphenol B [PMID 34186270]; FR900359 [PMID 37730182]; acrolein [PMID 32699268]; alpha-pinene [PMID 32699268]; aristolochic acid A [PMID 33212167]; benzo[a]pyrene [PMID 27901495]; bisphenol A [PMID 37567409]; caffeine [PMID 35688186]; chloropicrin [PMID 26352163]; crocidolite asbestos [PMID 29523930]; doxorubicin [PMID 29803840]; enzyme inhibitor [PMID 23301498]; formaldehyde [PMID 23649840]; hydrogen peroxide [PMID 18951874, 21179406]; ivermectin [PMID 32959892]; ketoconazole [PMID 36621641]; methylparaben [PMID 31745603]; ozone [PMID 32699268]; perfluorooctanoic acid [PMID 26879310]; sodium arsenite [PMID 21457566]; testosterone [PMID 33359661]; theophylline [PMID 18951874]; thimerosal [PMID 27188386]; valproic acid [PMID 23179753, 25979313, 27188386, 29154799].
OCIAD1 is affected by volatile organic compound [PMID 32699268]; vorinostat [PMID 27188386].